MNXR113845: testosterone monooxygenase (17beta-estradiol-forming)

Reaction: testosterone (MNXM1363892) + 3 [Reduced NADPH---hemoprotein reductase] (MNXM728239) + 3 O2 (MNXM735438) = formate (MNXM39) + 3 [Oxidized NADPH---hemoprotein reductase] (MNXM729103) + 17beta-estradiol (MNXM733896) + 4 H2O (WATER)
Not balanced or not checked.
EC numbers: 1.14.14.14 (aromatase)

The same reaction in each source database:
- KEGG R10511 (testosterone monooxygenase (17beta-estradiol-forming)): Testosterone + 3 Oxygen + 3 [Reduced NADPH---hemoprotein reductase] <=> Estradiol-17beta + Formate + 4 H2O + 3 [Oxidized NADPH---hemoprotein reductase]
